Pentose phosphate pathway in Plasmodium berghei
Subsystem of iAM_Pb448, a genome-scale metabolic model of Plasmodium berghei. It holds 9 reactions and 6 genes.
The model file names no subsystems; reactions are grouped by the subsystem or pathway that their identifiers have in BiGG, VMH, KEGG or MetaCyc, so a group may be only a fragment of its pathway.

reaction | equation | compartment | EC | gene rule | PMID
Glucose 6-phosphate dehydrogenase | D-Glucose 6-phosphate + NADP+ <=> 6-phospho-D-glucono-1,5-lactone + H+ + NADPH | cytosol | 1.1.1.363, 1.1.1.49 | PBANKA_131750 | -
6-phosphogluconolactonase | 6-phospho-D-glucono-1,5-lactone + H2O => 6-Phospho-D-gluconate + H+ | cytosol | 3.1.1.31 | PBANKA_131750 | -
Phosphogluconate dehydrogenase | 6-Phospho-D-gluconate + NADP+ => CO2 + NADPH + D-Ribulose 5-phosphate | cytosol | 1.1.1.44, 1.1.1.351 | PBANKA_131840 | -
Ribulose 5-phosphate 3-epimerase | D-Ribulose 5-phosphate <=> D-Xylulose 5-phosphate | cytosol | 5.1.3.1 | PBANKA_143510 | -
Transketolase | Alpha-D-Ribose 5-phosphate + D-Xylulose 5-phosphate <=> Glyceraldehyde 3-phosphate + Sedoheptulose 7-phosphate | cytosol | 2.2.1.1 | PBANKA_010910 | -
Transketolase | D-Erythrose 4-phosphate + D-Xylulose 5-phosphate <=> D-Fructose 6-phosphate + Glyceraldehyde 3-phosphate | cytosol | 2.2.1.1 | PBANKA_010910 | -
Transaldolase | Glyceraldehyde 3-phosphate + Sedoheptulose 7-phosphate <=> D-Erythrose 4-phosphate + D-Fructose 6-phosphate | cytosol | 2.2.1.2 | - | -
Ribose-5-phosphate isomerase | Alpha-D-Ribose 5-phosphate <=> D-Ribulose 5-phosphate | cytosol | 5.3.1.6 | PBANKA_111420 | -
Glucose 6 phosphate isomerase | D-Glucose 6-phosphate => Beta D glucose 6 phosphate | cytosol | 5.3.1.9, 5.1.3.15 | PBANKA_100880 | -

Genes: PBANKA_131840, PBANKA_010910, PBANKA_131750, PBANKA_100880, PBANKA_143510, PBANKA_111420